PAK1 cross regulate multiple signal pathways.RAS activation directly initiates PAK1, MAPK and PI3K/Akt pathway
Ivermectin, a potential anticancer drug derived from an antiparasitic drug. Mingyang Tang, et al. Pharmacol Res. 2021 Jan;163:105207-105207. PMC7505114, F5

PAK1 cross regulate multiple signal pathways.RAS activation directly initiates PAK1, MAPK and PI3K/Akt pathway. PAK1 allocates crosstalk between the PI3K and MAPK pathways. PAK1 can induce MEK1/2 and ERK1/2 activation by RAF and increase PI3K/Akt signaling by PDK1. PAK1 can also activate pro-inflammatory pathways by facilitating nuclear activation of NF-kappa B. In addition, PAK1 facilitates Wnt/β-catenin signaling, make β-catenin accumulate in the cytoplasm and translocate to the nucleus. Moreover, Akt can inhibit β-catenin transfer into nucleus.

Possible Homo sapiens genes, matched automatically to the figure's text: PAK1, PDK1, CTNNB1, MTOR
